hsa-miR-548w
Homo sapiens, miRTarBase

Content: experimentally tested microRNA to target interactions; genes are those of the organism named

Weak evidence from HITS-CLIP, PMID 19536157 (4):
- SDAD1 (SDA1 domain containing 1)
- ZBTB37 (zinc finger and BTB domain containing 37)
- RYBP (RING1 and YY1 binding protein)
- SETD7 (SET domain containing 7, histone lysine methyltransferase)

Weak evidence from HITS-CLIP, PMID 23313552 (5):
SLC43A3, ITGB8, AQP3, MKI67, PCGF5

Weak evidence from HITS-CLIP, PMID 23706177 (1):
- MTHFD1 (methylenetetrahydrofolate dehydrogenase, cyclohydrolase and formyltetrahydrofolate synthetase 1)

Weak evidence from HITS-CLIP, PMID 23824327 (7):
- CLDN16 (claudin 16)
- CTCFL (CCCTC-binding factor like)
- EBNA1BP2 (EBNA1 binding protein 2)
- KDM5A (lysine demethylase 5A)
- LYRM2 (LYR motif containing 2)
- PLEKHG7 (pleckstrin homology and RhoGEF domain containing G7)
- PRKG2 (protein kinase cGMP-dependent 2)

Weak evidence from HITS-CLIP, PMID 24906430 (1):
SMIM15

Weak evidence from HITS-CLIP, PMID 27418678 (3):
- AKAP11 (A-kinase anchoring protein 11)
- MYO18A (myosin XVIIIA)
- ZNF395 (zinc finger protein 395)

Weak evidence from PAR-CLIP, PMID 20371350 (31):
- BACH1 (BTB domain and CNC homolog 1)
- BBS10 (Bardet-Biedl syndrome 10)
- BMI1 (BMI1 proto-oncogene, polycomb ring finger)
- CBX3 (chromobox 3)
- CCDC80 (coiled-coil domain containing 80)
- CLDN12 (claudin 12)
- COMMD3-BMI1 (COMMD3-BMI1 readthrough)
- FOXK1 (forkhead box K1)
- GRPEL2 (GrpE like 2, mitochondrial)
- HSP90AA1 (heat shock protein 90 alpha family class A member 1)
- KHSRP (KH-type splicing regulatory protein)
- KIAA1586 (KIAA1586)
- KIF3A (kinesin family member 3A)
- LEPROT (leptin receptor overlapping transcript)
- MAP2K1 (mitogen-activated protein kinase kinase 1)
- MPZL1 (myelin protein zero like 1)
- MSANTD4 (Myb/SANT DNA binding domain containing 4 with coiled-coils)
- NHS (NHS actin remodeling regulator)
- PLAGL2 (PLAG1 like zinc finger 2)
- PRRC1 (proline rich coiled-coil 1)
- RAB8B (RAB8B, member RAS oncogene family)
- RCC2 (regulator of chromosome condensation 2)
- SLC67A2 (solute carrier family 67 member 2)
- TBC1D13 (TBC1 domain family member 13)
- THRAP3 (thyroid hormone receptor associated protein 3)
- TNIP2 (TNFAIP3 interacting protein 2)
- VDAC2 (voltage dependent anion channel 2)
- YAP1 (Yes1 associated transcriptional regulator)
- ZBTB43 (zinc finger and BTB domain containing 43)
- ZNF724 (zinc finger protein 724)
- ZWINT (ZW10 interacting kinetochore protein)

Weak evidence from PAR-CLIP, PMID 21572407 (51):
ABHD5, ACSM2B, ANGPTL3, ATP5MC3, CHEK2, CRNKL1, DR1, ENPP5, ESYT1, FAM135A, FAM53C, FOXN2, G3BP1, GIMAP4, GPC4, GPR27, H2BC5, HMGN2, HOXA13, HPRT1, KATNAL1, KLF7, KLHL28, KLRC3, KPNA1,
LIPA, MAP2K4, METTL8, MKLN1, PARP15, PCMTD1, PDE12, PEX7, PRELID1, PTBP1, PTP4A1, RGPD4, RPL7L1, SH3BGRL, SIK1, SIX4, SLC35D4, SLC5A3, SPC25, SPCS3, SYNCRIP, UBE2D2, UBE2H, WBP4, XIAP,
XKR9

Weak evidence from PAR-CLIP, PMID 22012620 (16):
PANX1, TMEM41B, ETNK1, IKZF5, EFNA5, PAFAH1B2, HMBOX1, RAB32, RBM4B, FRY, SHISA9, GDE1, SLC9A4, CSE1L, ARL13B, CCNB1

Weak evidence from PAR-CLIP, PMID 22100165 (17):
VLDLR, PLET1, PRPS1L1, SEM1, GTF2H5, SAMD8, NECTIN3, ZNF207, PTCHD1, NEK7, FEM1C, TM6SF1, ZNRF2, ZNF562, MCC, ZDHHC21, MRPS5

Weak evidence from PAR-CLIP, PMID 22291592 (1):
ZBTB20

Weak evidence from PAR-CLIP, PMID 23446348 (16):
ACTN4 ANP32B BRIX1 CYP20A1 DDIT4 GRM5 LRRC55 MTHFD2 NPM3 POLR1B RSBN1 TM9SF3 TRA2B YOD1 ZNF154 ZNF711

Weak evidence from PAR-CLIP, PMID 23592263 (20):
- AGO2 (argonaute RISC catalytic component 2)
- YWHAE (tyrosine 3-monooxygenase/tryptophan 5-monooxygenase activation protein epsilon)
- FAM3C (FAM3 metabolism regulating signaling molecule C)
- KLHL11 (kelch like family member 11)
- IL6ST (interleukin 6 cytokine family signal transducer)
- MDFIC (MyoD family inhibitor domain containing)
- GTPBP2 (GTP binding protein 2)
- KIF2C (kinesin family member 2C)
- IPMK (inositol polyphosphate multikinase)
- MTMR6 (myotubularin related protein 6)
- SMAD5 (SMAD family member 5)
- ANKEF1 (ankyrin repeat and EF-hand domain containing 1)
- PHB2 (prohibitin 2)
- PEG10 (paternally expressed 10)
- CEP120 (centrosomal protein 120)
- ERH (ERH mRNA splicing and mitosis factor)
- ALG9 (ALG9 alpha-1,2-mannosyltransferase)
- XRCC6 (X-ray repair cross complementing 6)
- DDB1 (damage specific DNA binding protein 1)
- ZBTB38 (zinc finger and BTB domain containing 38)

Weak evidence from PAR-CLIP, PMID 24398324 (14):
- CAPZA1 (capping actin protein of muscle Z-line subunit alpha 1)
- CDC50B (cell division cycle 50 P4-ATPase accessory subunit B)
- CDK4 (cyclin dependent kinase 4)
- CELSR3 (cadherin EGF LAG seven-pass G-type receptor 3)
- CLIP1 (CAP-Gly domain containing linker protein 1)
- INHBA (inhibin subunit beta A)
- PTBP2 (polypyrimidine tract binding protein 2)
- SMG1 (SMG1 nonsense mediated mRNA decay associated PI3K related kinase)
- SPPL2A (signal peptide peptidase like 2A)
- SPRYD4 (SPRY domain containing 4)
- SVOP (SV2 related protein)
- TRIM37 (tripartite motif containing 37)
- UBE2D1 (ubiquitin conjugating enzyme E2 D1)
- USP53 (ubiquitin specific peptidase 53)

Weak evidence from PAR-CLIP, PMID 26701625 (6):
NACC2, PKD1, PPP1R18, PTPN1, SDE2, UHMK1

Weak evidence from PAR-CLIP, PMID 27292025 (6):
CD47, CDKL2, RBMS2, RDH11, TPRA1, ZMPSTE24
